MNXR119690: reaction in the MetaNetX namespace

Reaction: NAD(P) (MNXM137) + 3,6-anhydro-L-galactofuranose (MNXM36133) + H2O (WATER) = 3,6-anhydro-L-galactonate (MNXM145639) + NAD(P)H (MNXM162231)
Not balanced or not checked.
Compounds:
- NAD(P) (MNXM137; metacycM:NAD-P-OR-NOP), C21H25N7O14P2*, charge -1, SMILES [*]O[C@@H]1[C@H](O)[C@@H](COP(=O)([O-])OP(=O)([O-])OC[C@H]2O[C@@H]([N+]3=CC=CC(C(N)=O)=C3)[C@H](O)[C@@H]2O)O[C@H]1N1C=NC2=C(N)N=CN=C21
- 3,6-anhydro-L-galactofuranose (MNXM36133; metacycM:CPD-8938), C6H10O5, charge 0, SMILES O=C[C@@H](O)[C@@H]1OC[C@H](O)[C@H]1O
- H2O (WATER; mnx:WATER), H2O, charge 0, SMILES [H]O[H]
- 3,6-anhydro-L-galactonate (MNXM145639; chebi:83435), C6H9O6, charge -1, SMILES O=C([O-])[C@@H](O)[C@@H]1OC[C@H](O)[C@H]1O
- NAD(P)H (MNXM162231; metacycM:NADH-P-OR-NOP), C21H26N7O14P2*, charge -2, SMILES [*]O[C@@H]1[C@H](O)[C@@H](COP(=O)([O-])OP(=O)([O-])OC[C@H]2O[C@@H](N3C=CCC(C(N)=O)=C3)[C@H](O)[C@@H]2O)O[C@H]1N1C=NC2=C1N=CN=C2N

The same reaction in each source database:
- MetaCyc RXN-15892: 3,6-anhydro-L-galactofuranose + H2O + NAD(P)+ => 3,6-anhydro-L-galactonate + NAD(P)H + 2 H+
- ModelSEED rxn42287: H2O + 3,6-anhydrogalactofuranose + NAD-P-OR-NOP = 2 H+ + NADH-P-OR-NOP + 3,6-anhydro-L-galactonate
